Organism: Homo sapiens
Source: OmniPath curated transcription factor targets

Targets, with the resources that list them (32):
- BAG1 (BAG cochaperone 1): CollecTRI, DoRothEA, ExTRI, GEREDB, SIGNOR, TRRUST; PMID 18413740
- BIRC5 (baculoviral IAP repeat containing 5): CollecTRI, DoRothEA, ExTRI, GEREDB, TRRUST; PMID 15657147, 17124180, 21239736
- BMP2 (bone morphogenetic protein 2): CollecTRI, DoRothEA, TRRUST; PMID 21551187
- CASP8 (caspase 8): CollecTRI, DoRothEA, TRRUST; PMID 20398055
- CDH1 (cadherin 1): CollecTRI, DoRothEA, ExTRI, GEREDB, TRRUST; PMID 16887905, 17178861, 17575144, 18049164, 18974268, 19635753, 19881540, 21846773
- CDKN2A (cyclin dependent kinase inhibitor 2A): CollecTRI, DoRothEA, ExTRI, GEREDB, NTNU.Curated, TRRUST; PMID 17490527, 17575144, 17934516, 18038118, 20620135, 21572997, 21868513, 22355787 and 4 more
- CDKN2B (cyclin dependent kinase inhibitor 2B): CollecTRI, DoRothEA, ExTRI, GEREDB, TRRUST; PMID 19545050, 19881540, 23457487
- CXCR4 (C-X-C motif chemokine receptor 4): CollecTRI, DoRothEA, ExTRI, TRRUST; PMID 19932585
- EPCAM (epithelial cell adhesion molecule): CollecTRI, DoRothEA, ExTRI, TRRUST; PMID 20940408, 24489952
- ESR1 (estrogen receptor 1): CollecTRI, DoRothEA, ExTRI, FANTOM4, SIGNOR, TRRUST; PMID 12789259, 15746193, 17172825, 19001520, 20946668, 21655924, 22558281, 22975348 and 2 more
- FOXP3 (forkhead box P3): CollecTRI, ExTRI, GEREDB, IntAct, NTNU.Curated, SIGNOR; PMID 19109157, 19454658, 23687305, 32905139
- GAD1 (glutamate decarboxylase 1): CollecTRI, DoRothEA, ExTRI, GEREDB, SIGNOR, TRRUST; PMID 16113080, 17065238, 19029285
- HDAC1 (histone deacetylase 1): CollecTRI, DoRothEA, TRRUST; PMID 24475290
- IL3 (interleukin 3): CollecTRI, DoRothEA, ExTRI, TRRUST; PMID 15735013
- IL32 (interleukin 32): CollecTRI, DoRothEA, GEREDB, SIGNOR, TRRUST; PMID 20889550
- KIR2DL3 (killer cell immunoglobulin like receptor, two Ig domains and long cytoplasmic tail 3): CollecTRI, DoRothEA, ExTRI, TRRUST; PMID 19628706
- MBD2 (methyl-CpG binding domain protein 2): CollecTRI, DoRothEA, SIGNOR, TRRUST; PMID 15618232
- MGMT (O-6-methylguanine-DNA methyltransferase): CollecTRI, DoRothEA, ExTRI, TRRUST; PMID 18555750, 19596925
- MSH2 (mutS homolog 2): ARACNe-GTEx, CollecTRI, DoRothEA, TRRUST; PMID 16473673
- PROM1 (prominin 1): CollecTRI, DoRothEA, TRRUST; PMID 20196115
- RASSF1 (Ras association domain family member 1): CollecTRI, DoRothEA, ExTRI, TRRUST; PMID 22762887, 23038753, 24247422
- RB1 (RB transcriptional corepressor 1): CollecTRI, DoRothEA, ExTRI, TRRUST; PMID 11420729, 11847125, 16616919, 17575144, 17934516
- RELN (reelin): CollecTRI, DoRothEA, ExTRI, GEREDB, SIGNOR, TRRUST; PMID 15671176, 16113080, 19029285
- RGS10 (regulator of G protein signaling 10): CollecTRI, DoRothEA, ExTRI, TRRUST; PMID 24475290
- RUNX3 (RUNX family transcription factor 3): CollecTRI, DoRothEA, ExTRI, NTNU.Curated, TRRUST; PMID 22274925
- SFRP1 (secreted frizzled related protein 1): CollecTRI, DoRothEA, ExTRI, TRRUST; PMID 23770846, 24374650
- SFRP5 (secreted frizzled related protein 5): CollecTRI, DoRothEA, IntAct, TRRUST; PMID 24374650
- TERT (telomerase reverse transcriptase): CollecTRI, DoRothEA, ExTRI, TRRUST; PMID 11319624, 19914212, 20625516
- TIMP3 (TIMP metallopeptidase inhibitor 3): CollecTRI, DoRothEA, IntAct, TRRUST; PMID 22982189
- TNFRSF10B (TNF receptor superfamily member 10b): CollecTRI, DoRothEA, ExTRI, TRRUST; PMID 20398055
- TP53 (tumor protein p53): ARACNe-GTEx, CollecTRI, DoRothEA, ExTRI, TRRUST; PMID 11304577, 11965244, 15657147, 21042757, 24006445
- VEGFA (vascular endothelial growth factor A): CollecTRI, DoRothEA, ExTRI, GEREDB, TRRUST; PMID 10585594, 17934516

Transcription factor: DNMT1 (DNA methyltransferase 1)
